Curated chemical-gene interactions, Comparative Toxicogenomics Database
Organism: Gallus gallus

The compound binds to protein:
- ESR1 (PMID 11162928)

Compound: zearalenol (MeSH C029659)
